Glycerophospholipid metabolism; rn01100 Metabolic pathways in Acinetobacter baumannii ATCC 19606 = CIP 70.34 = JCM 6841
Subsystem of Curated model of A. baumannii ATCC 19606 (BioModels MODEL2406250008), a genome-scale metabolic model of Acinetobacter baumannii ATCC 19606 = CIP 70.34 = JCM 6841. It holds 5 reactions and 8 genes.

reaction | equation | compartment | EC | gene rule | PMID
R00749: ethanolamine ammonia-lyase (acetaldehyde-forming) | Ethanolamine => Acetaldehyde + Ammonia | cytoplasm | 4.3.1.7 | PROKKA_02538 and PROKKA_02539 | -
R01799: CTP:phosphatidate cytidyltransferase | Phosphatidate + CTP => CDP-diacylglycerol + Diphosphate | cytoplasm | 2.7.7.41 | PROKKA_02651 | -
R01801: CDP-diacylglycerol:sn-glycerol-3-phosphate 3-phosphatidyltransferase | CDP-diacylglycerol + sn-Glycerol 3-phosphate <=> CMP + Phosphatidylglycerophosphate | cytoplasm | 2.7.8.5 | PROKKA_00814 | -
R02029: Phosphatidylglycerophosphate phosphohydrolase | Phosphatidylglycerophosphate + H2O => Orthophosphate + Phosphatidylglycerol | cytoplasm | 3.1.3.27 | PROKKA_01858 or PROKKA_01291 or PROKKA_00622 | -
R02055: Phsophatidyl-L-serine carboxy-lyase | Phosphatidylserine => Phosphatidylethanolamine + CO2 | cytoplasm | 4.1.1.65 | PROKKA_01277 | -